MNXR165756: reaction in the MetaNetX namespace

Reaction: reduced [NADPH--hemoprotein reductase] (MNXM1090405) + (2S)-liquiritigenin (MNXM1370925) + O2 (MNXM735438) = oxidized [NADPH--hemoprotein reductase] (MNXM1090406) + licodione (MNXM732885) + H2O (WATER)
Not balanced or not checked.
Compounds:
- reduced [NADPH--hemoprotein reductase] (MNXM1090405; rheaG:11964)
- (2S)-liquiritigenin (MNXM1370925; chebi:28777), C15H12O4, charge 0, SMILES O=C1C[C@@H](C2=CC=C(O)C=C2)OC2=C1C=CC(O)=C2
- O2 (MNXM735438; chebi:15379), O2, charge 0, SMILES O=O
- oxidized [NADPH--hemoprotein reductase] (MNXM1090406; rheaG:11965)
- licodione (MNXM732885; chebi:77711), C15H11O5, charge -1, SMILES O=C(CC(=O)C1=C(O)C=C(O)C=C1)C1=CC=C([O-])C=C1
- H2O (WATER; mnx:WATER), H2O, charge 0, SMILES [H]O[H]

The same reaction in each source database:
- Rhea 15697: (2S)-liquiritigenin + reduced [NADPH--hemoprotein reductase] + O2 = licodione + oxidized [NADPH--hemoprotein reductase] + H2O + 2 H(+)
